A drug

Properties:
- Formula: C34H32N4O9
- Exact mass: 640.2169
- Mol weight: 640.64

Efficacy:
- Antihyperlipidemic, Vasodilator

Class:
- Hypolipidemic agent
- DG01946  Hypolipidemic agent

Name of this drug: Nicomol (JP18/INN)
KEGG drug D01291
Also called: Cholexamin (TN)

Classification:
- Therapeutic category of drugs in Japan > 2  Agents affecting individual organs > 21  Cardiovascular agents > 218  Hyperlipidemia agents > 2189  Others
- Drug groups > Hypolipidemic agent > DG01946  Hypolipidemic agent
- Drug classes > Cardiovascular agent > DG01946  Hypolipidemic agent
- Drugs listed in the Japanese Pharmacopoeia > Chemicals

Comment:
- Nicotinic acid derivative
- Therapeutic category: 2189

Cross-references:
- CAS: 27959-26-8
- PubChem: 7848354
- ChEBI: 31904
- LigandBox: D01291
- NIKKAJI: J3.482G
